Compound: UMP
KEGG compound C00105
Also called: Uridylic acid; Uridine monophosphate; Uridine 5'-monophosphate; 5'Uridylic acid; Uridylate

[Properties]
Formula: C9H13N2O9P
Exact mass: 324.0359
Mol weight: 324.18

[Reactions]
UDP + H2O <=> UMP + Orthophosphate (R00155, EC 3.6.1.5, 3.6.1.6)
ATP + UMP <=> ADP + UDP (R00158, EC 2.7.4.14, 2.7.4.22)
UDP-glucose + H2O <=> UMP + D-Glucose 1-phosphate (R00287, EC 3.6.1.45, 3.6.1.9)
UDP-alpha-D-galactose + UDP-N-acetyl-alpha-D-glucosamine <=> UMP + UDP-N-acetyl-6-(alpha-D-galactose-1-phospho)-alpha-D-glucosamine (R00504, EC 2.7.8.18)
UTP + H2O <=> UMP + Diphosphate (R00662, EC 3.6.1.9, 3.6.1.-)
UMP + H2O <=> Uridine + Orthophosphate (R00963, EC 3.1.3.5, 3.1.3.-)
ATP + Uridine <=> ADP + UMP (R00964, EC 2.7.1.213, 2.7.1.48)
Orotidine 5'-phosphate <=> UMP + CO2 (R00965, EC 4.1.1.23)
UMP + Diphosphate <=> Uracil + 5-Phospho-alpha-D-ribose 1-diphosphate (R00966, EC 2.4.2.9)
GTP + Uridine <=> GDP + UMP (R00968, EC 2.7.1.48)
P1,P4-Bis(5'-uridyl) tetraphosphate + H2O <=> UTP + UMP (R00969, EC 3.6.1.17)
UDP-N-acetyl-alpha-D-glucosamine + Dolichyl phosphate <=> UMP + N-Acetyl-D-glucosaminyldiphosphodolichol (R01007, EC 2.7.8.15)
UDP-alpha-D-galactose + di-trans,poly-cis-Undecaprenyl phosphate <=> UMP + alpha-D-Galactosyl-diphosphoundecaprenol (R01535, EC 2.7.8.6)
UDP-sugar + H2O <=> UMP + alpha-D-Aldose 1-phosphate (R03986, EC 3.6.1.45)
UDP-glucose + D-Mannosylglycoprotein <=> UMP + 6-(D-Glucose-1-phospho)-D-mannosylglycoprotein (R04179, EC 2.7.8.19)
UDP-N-acetyl-alpha-D-glucosamine + Lysosomal-enzyme D-mannose <=> UMP + Lysosomal-enzyme N-acetyl-D-glucosaminyl-phospho-D-mannose (R04291, EC 2.7.8.17)
UDP-2,3-bis(3-hydroxytetradecanoyl)glucosamine + H2O <=> UMP + Lipid X (R04549, EC 3.6.1.54)
UDPMurNAc(oyl-L-Ala-D-gamma-Glu-L-Lys-D-Ala-D-Ala) + di-trans,poly-cis-Undecaprenyl phosphate <=> UMP + MurAc(oyl-L-Ala-D-gamma-Glu-L-Lys-D-Ala-D-Ala)-diphospho-undecaprenol (R05629, EC 2.7.8.13)
UDP-N-acetylmuramoyl-L-alanyl-D-glutamyl-6-carboxy-L-lysyl-D-alanyl-D-alanine + di-trans,poly-cis-Undecaprenyl phosphate <=> UMP + Undecaprenyl-diphospho-N-acetylmuramoyl-L-alanyl-D-glutamyl-meso-2,6-diaminopimeloyl-D-alanyl-D-alanine (R05630, EC 2.7.8.13)
UDP-N-acetyl-alpha-D-glucosamine + Dolichyl phosphate <=> UMP + N-Acetyl-D-glucosaminyldiphosphodolichol (R05969, EC 2.7.8.15)
UDP-N-acetyl-alpha-D-glucosamine + di-trans,poly-cis-Undecaprenyl phosphate <=> N-Acetyl-D-glucosaminyldiphosphoundecaprenol + UMP (R08856, EC 2.7.8.33)
UDP-glucose + di-trans,poly-cis-Undecaprenyl phosphate <=> UMP + alpha-D-Glucopyranosyl-diphospho-ditrans,octacis-undecaprenol (R09641, EC 2.7.8.31)
UDP-D-xylose + 3-O-alpha-D-Mannopyranosyl-alpha-D-mannopyranose <=> UMP + 3-O-(6-O-alpha-D-Xylosylphospho-alpha-D-mannopyranosyl)-alpha-D-mannopyranose (R09642, EC 2.7.8.32)
UDP-N-acetyl-alpha-D-glucosamine + Decaprenol phosphate <=> UMP + N-Acetyl-alpha-D-glucosaminyl-diphospho-trans,octacis-decaprenol (R10137, EC 2.7.8.35)
UDP-N,N'-diacetylbacillosamine + tritrans,heptacis-Undecaprenyl phosphate <=> UMP + N,N'-Diacetyl-alpha-D-bacillosaminyldiphospho-tritrans,heptacis-undecaprenol (R10184, EC 2.7.8.36)
UDP-N-acetyl-D-galactosamine + di-trans,poly-cis-Undecaprenyl phosphate <=> UMP + N-Acetyl-alpha-D-galactosaminyl-diphospho-ditrans,octacis-undecaprenol (R10465, EC 2.7.8.40)
UMP + Orthophosphate <=> Uracil + D-Ribose 1,5-bisphosphate (R10838, EC 2.4.2.57)
UMP + 2-Oxoglutarate + Oxygen <=> 5'-Dehydrouridine + Succinate + CO2 + Orthophosphate (R11053, EC 1.14.11.49)
UDP-N-acetyl-D-glucosamine + Decaprenol phosphate <=> UMP + GlcNAc-pyrophosphoryldecaprenol (R12075, EC 2.7.8.35)
UDP-AATGal + di-trans,poly-cis-Undecaprenyl phosphate <=> G13195 + UMP (R12816, EC 2.7.8.-)
UDP-N-acetyl-D-glucosamine + di-trans,poly-cis-Undecaprenyl phosphate <=> N-Acetyl-alpha-D-glucosaminyl-diphospho-ditrans,octacis-undecaprenol + UMP (R12859, EC 2.7.8.33)
UMP + H2O <=> Uracil + D-Ribose 5-phosphate (R12955, EC 3.2.2.10)

[Pathways]
Pyrimidine metabolism (map00240)
Metabolic pathways (map01100)
Nucleotide metabolism (map01232)
Biosynthesis of cofactors (map01240)

[Modules]
De novo pyrimidine biosynthesis, glutamine (+ PRPP) => UMP (M00051)
Pyrimidine ribonucleotide biosynthesis, UMP => UDP/UTP,CDP/CTP (M00052)
Pentose bisphosphate pathway (nucleoside degradation), archaea, nucleoside/NMP => 3-PGA/glycerone phosphate (M00968)

[Classification]
Compounds with biological roles > Nucleic acids > Nucleotides > Ribonucleotides

[Cross-references]
CAS: 58-97-9
PubChem: 3405
ChEBI: 16695
KNApSAcK: C00007311
PDB-CCD: U[PDBj] U5P[PDBj]
J-GLOBAL: J4.594B
